Poxvirus-OPG062 inhibition of host mTOR/cGAS signaling (Human-Poxvirus)
Organism: Homo sapiens, Vaccinia virus WR
Type: Gene Ontology causal activity model
Gene products: AKT1, CGAS, OPG062, RICTOR, RPTOR

Activities:
1. molecular sequestering activity, enabled by OPG062 [direct assay: PMID 30078703]
   input: RPTOR [PMID 30078703]; RICTOR [PMID 30078703]
   occurs in: host cell cytoplasm [PMID 30078703]
   part of: symbiont-mediated suppression of host type I interferon-mediated signaling pathway [PMID 30078703]
   directly positively regulates (+) step 2 (RICTOR protein serine/threonine kinase activator activity) [direct assay: PMID 30078703]

2. protein serine/threonine kinase activator activity, enabled by RICTOR [direct assay: PMID 16221682]
   input: AKT1 [PMID 16221682]
   occurs in: Golgi apparatus [PMID 16221682]
   part of: TORC2 signaling [PMID 16221682]
   directly positively regulates (+) step 3 (AKT1 protein serine/threonine kinase activity) [direct assay: PMID 16221682]

3. protein serine/threonine kinase activity, enabled by AKT1 [direct assay: PMID 14749367]
   input: CGAS [PMID 26440888]
   occurs in: cytoplasm [PMID 26440888]
   part of: negative regulation of cGAS/STING signaling pathway [PMID 12172553]
   directly negatively regulates (-) step 4 (CGAS 2',3'-cyclic GMP-AMP synthase activity) [direct assay: PMID 26440888]

4. 2',3'-cyclic GMP-AMP synthase activity, enabled by CGAS [direct assay: PMID 23258413]
   occurs in: cytosol [PMID 23258413]
   part of: cGAS/STING signaling pathway [PMID 32911482]